HLA-DRB1 (major histocompatibility complex, class II, DR beta 1)
Signalling relations curated in SPIKE. Organism: Homo sapiens.

Interacts with: TRBC1 (Y2H) [PMID 17145710]; HLA-DRA (IP) [PMID 7477400, 16189514]; TRA (IP) [PMID 16189514]